Caption: Schematic illustration of astaxanthin and TAG synthesis. Specific inhibitors are underlined. AAT, Long-chain-alcohol O-fatty-acyltransferase; ACCase, acetyl-CoA carboxylase; BKT, β-carotenoid ketolase; CHYb, β-carotenoid hydroxylase; CRTISO, carotenoid isomerase; CYP97A, cytochrome P450 β-hydroxylase; CYP97C, cytochrome P450 ε-hydroxylase; DAG, diacylglycerol; DGAT, diacylglycerol acyltransferase; DMAPP, dimethylallyl pyrophosphate; DPA, diphenylamine; FAS, fatty acid synthesis; GGPP, geranylgeranyl diphosphate; IPP, isopentenyl diphosphate; LACS, long-chain acyl-CoA synthetase; LCYb, lycopene β-cyclase; LCYe, lycopene ε-cyclase; MEP, methylerythritol phosphate pathway; MLs, membrane lipids; MVA, mevalonate pathway; NXS, neoxanthin synthase; PDS, phytoene desaturase; PSY, phytoene synthase; SAD, stearoyl-ACP desaturase; TAG, triacylglycerol; VDE, violaxanthin deepoxidase; ZDS, ζ-carotene desaturase; ZEP, zeaxanthin epoxidase.
Paper: Astaxanthin Is Ketolated from Zeaxanthin Independent of Fatty Acid Synthesis in Chromochloris zofingiensis. Yu Zhang, et al. Plant Physiol. 2020 Jul;183(3):883-897. PMC7333715, F1
Pathway figure: Astaxanthin Is Ketolated from Zeaxanthin Independent of Fatty Acid Synthesis in Chromochloris zofingiensis
